30S ribosomal protein S5 (rpsE, PA4246)

Organism: Pseudomonas aeruginosa PAO1
Location: Cytoplasmic
General function: cellular protein metabolic process, translation
Specific function: RNA binding, structural constituent of ribosome

Gene Ontology
Component: ribosome
Function: RNA binding; structural constituent of ribosome
Process: cellular protein metabolic process; translation